Netilmicin
Rattus norvegicus, Comparative Toxicogenomics Database, MeSH D009428

Netilmicin results in decreased activity of protein:
- Pgd (PMID 15558954)
